MNXR100692: Hydroxypyruvate isomerase

Reaction: 3-hydroxypyruvate = 2-hydroxy-3-oxopropanoate
Mass and charge balanced.
Compounds:
- 3-hydroxypyruvate (MNXM392; chebi:17180), C3H3O4, charge -1, SMILES O=C([O-])C(=O)CO
- 2-hydroxy-3-oxopropanoate (MNXM475; chebi:57978), C3H3O4, charge -1, SMILES O=CC(O)C(=O)[O-]
EC numbers: 5.3.1.22 (hydroxypyruvate isomerase)

The same reaction in each source database:
- BiGG HPI (Hydroxypyruvate isomerase): 2-Hydroxy-3-oxopropanoate = Hydroxypyruvate
- BiGG HPYRI (Hydroxypyruvate isomerase): 2-Hydroxy-3-oxopropanoate = Hydroxypyruvate
- KEGG R01394 (hydroxypyruvate aldose-ketose-isomerase): Hydroxypyruvate <=> 2-Hydroxy-3-oxopropanoate
- MetaCyc RXN0-305: 3-hydroxypyruvate <=> tartronate semialdehyde
- Rhea 11952: 3-hydroxypyruvate = 2-hydroxy-3-oxopropanoate
- ModelSEED rxn01015 (hydroxypyruvate aldose-ketose-isomerase; Hydroxypyruvate ketol-isomerase; R01394; hydroxypyruvate isomerase): Hydroxypyruvate = Tartronate semialdehyde
- VMH HMR_4466: 3-hydroxypyruvate => Tartronate semialdehyde
- VMH HPYRI: 3-hydroxypyruvate => 2-Hydroxy-3-oxopropanoate
